Neuropeptide Y (NPY) and Neuropeptide Y receptor type 2 (NPY2R) (Human)
GO-CAM causal activity model. Organism: Homo sapiens.

Steps, upstream to downstream:
1. neuropeptide activity, enabled by NPY [PMID 7592910]
   input: NPY2R [PMID 7592910]
   occurs in: extracellular region [PMID 7593641]
   part of: G protein-coupled receptor signaling pathway [PMID 7592910]
   directly positively regulates (+) step 2 (NPY2R neuropeptide receptor activity) [PMID 7592910]

2. neuropeptide receptor activity, enabled by NPY2R [PMID 7592910]
   input: GNAI1 [PMID 35507650]
   occurs in: plasma membrane [PMID 35507650]
   part of: adenylate cyclase-inhibiting G protein-coupled receptor signaling pathway [PMID 35507650]
   directly positively regulates (+) step 3 (GNAI1 adenylate cyclase inhibitor activity) [PMID 35507650]

3. adenylate cyclase inhibitor activity, enabled by GNAI1 [PMID 8119955]
   occurs in: cytoplasmic side of plasma membrane [PMID 26766442]
   part of: adenylate cyclase-inhibiting G protein-coupled receptor signaling pathway [PMID 23841650]

Gene products: GNAI1, NPY, NPY2R